# cell membrane
Organism: Homo sapiens
Source: Ramilowski location, location

Members (2347):
- AAK1, AAMP, ABCA7, ABCA8, ABCB1, ABCB4, ABCB5, ABCB6, ABCC1, ABCC10, ABCG2, ACE, ACE2, ACHE, ACKR2, ACKR3, ACKR4, ACP3, ACVR1B, ACVR2B, ADA, ADAM10, ADAM12, ADAM23, ADAM28, ADAM9, ADAP2, ADCY10, ADCYAP1R1, ADD1, ADD2, ADD3, ADGRA1, ADGRA2, ADGRA3, ADGRB1, ADGRB2, ADGRB3, ADGRD1, ADGRD2, ADGRE1, ADGRE2, ADGRE3, ADGRE5, ADGRF1, ADGRF2P, ADGRF3, ADGRF4, ADGRF5, ADGRG1
- ADGRG2, ADGRG3, ADGRG4, ADGRG5, ADGRG6, ADGRG7, ADGRL1, ADGRL2, ADGRL3, ADGRL4, ADGRV1, ADI1, ADORA1, ADORA2A, ADORA2B, ADORA3, ADRA1A, ADRA1B, ADRA1D, ADRA2A, ADRA2B, ADRA2C, ADRB1, ADRB2, ADRB3, ADTRP, AGER, AGRN, AGTR1, AGTR2, AJUBA, AKT1, AKT2, AKTIP, ALDH3B1, ALG10B, ALK, ALPG, ALPI, ALPL, ALPP, AMER1, AMER2, AMER3, AMIGO1, AMIGO2, ANK2, ANO1, ANO10, ANO2
- ANO3, ANO4, ANO5, ANO6, ANO7, ANO8, ANO9, ANOS1, ANPEP, ANTXR1, ANTXR2, ANXA13, AOC2, AP2B1, AP2M1, AP2S1, APBB1, APBB1IP, APC, APC2, APCDD1, APLNR, APLP1, APLP2, APOBR, APOLD1, ARAP1, ARAP3, ARF6, ARHGEF39, ARL4A, ARL4C, ARL4D, ARRB1, ARRB2, ART3, ART4, ASAH2, ASAP2, ASIC1, ASIC2, ASIC3, ASIC5, ATF4, ATP10A, ATP10D, ATP11A, ATP11C, ATP1A1, ATP1A2
- ATP1A3, ATP1A4, ATP1B1, ATP1B2, ATP1B3, ATP2B1, ATP2B2, ATP2B3, ATP2B4, ATP4A, ATP4B, ATP5F1A, ATP6V0A2, ATP7A, ATP8A1, ATP8B1, ATRAID, ATRN, AVPR1A, AVPR1B, AVPR2, AXL, B4GALT1, BAIAP2L2, BASP1, BDKRB1, BDKRB2, BEST1, BEST2, BEST3, BEST4, BLK, BLNK, BOC, BRS3, BSG, BSND, BST1, BST2, BTC, BTK, BTN3A1, BTN3A2, BTN3A3, C1QBP, C2CD5, C2orf88, C3AR1, C5AR1, C5AR2
- C8A, C9, CA4, CA9, CABP1, CABP2, CABP7, CACNB1, CACNB2, CACNG4, CADM1, CADM2, CADM3, CALCR, CALCRL, CALHM1, CALN1, CALY, CAMK1G, CAMK2D, CAMKV, CAP1, CAP2, CAPN1, CAPN2, CASK, CASR, CAV1, CAV2, CAV3, CAVIN1, CBL, CCDC78, CCDC88A, CCKAR, CCKBR, CCNY, CCR1, CCR10, CCR2, CCR3, CCR4, CCR5, CCR6, CCR7, CCR8, CCR9, CCRL2, CD109, CD14
- CD160, CD163, CD163L1, CD164, CD177, CD180, CD1A, CD1B, CD1C, CD1D, CD200, CD200R1, CD209, CD22, CD24, CD274, CD300A, CD300C, CD300E, CD300LB, CD300LD, CD300LF, CD33, CD4, CD40, CD40LG, CD47, CD48, CD5, CD52, CD55, CD58, CD59, CD63, CD68, CD74, CD79A, CD79B, CD84, CD86, CD8A, CD8B, CD99L2, CDC42, CDC42BPB, CDC42SE1, CDC42SE2, CDCP1, CDH1, CDH10
- CDH11, CDH12, CDH13, CDH15, CDH16, CDH17, CDH18, CDH19, CDH2, CDH20, CDH22, CDH23, CDH24, CDH26, CDH3, CDH4, CDH5, CDH6, CDH7, CDH8, CDH9, CDHR1, CDHR3, CDHR5, CDIPT, CDK14, CDK16, CDK5, CDK5R1, CDK5R2, CEACAM1, CEACAM5, CEACAM6, CEACAM7, CEACAM8, CELSR1, CELSR2, CELSR3, CFC1, CFTR, CHIC2, CHL1, CHP1, CHP2, CHRM1, CHRM2, CHRM3, CHRM4, CHRM5, CHRNA1
- CHRNA10, CHRNA2, CHRNA3, CHRNA4, CHRNA5, CHRNA6, CHRNA7, CHRNA9, CHRNB1, CHRNB2, CHRNB3, CHRNB4, CHRND, CHRNE, CHRNG, CKAP4, CLASP2, CLCA1, CLCA2, CLCA4, CLCN5, CLCNKB, CLDN1, CLDN10, CLDN11, CLDN12, CLDN14, CLDN15, CLDN16, CLDN17, CLDN18, CLDN19, CLDN2, CLDN20, CLDN22, CLDN23, CLDN24, CLDN25, CLDN3, CLDN4, CLDN5, CLDN6, CLDN7, CLDN8, CLDN9, CLEC12A, CLEC12B, CLEC2A, CLEC2D, CLEC4M
- CLEC5A, CLEC7A, CLECL1P, CLIC1, CLIC4, CLIC6, CLMP, CLSTN2, CLSTN3, CMKLR1, CMKLR2, CNNM1, CNNM2, CNNM3, CNNM4, CNR1, CNR2, CNST, CNTFR, CNTN1, CNTN2, CNTN3, CNTN4, CNTN5, CNTN6, CNTNAP3, COBL, COL13A1, COL23A1, COMT, COPB1, CORIN, CPAMD8, CPM, CRB2, CRCP, CRHR1, CRHR2, CRIM1, CRIPTO, CRLF2, CSF1, CSF1R, CSF2RA, CSF3R, CSMD2, CSMD3, CSNK1D, CSPG5, CT83
- CTLA4, CTNNA1, CTNNA2, CTNNAL1, CTNNB1, CTNND1, CX3CL1, CX3CR1, CXADR, CXCL16, CXCR1, CXCR2, CXCR3, CXCR4, CXCR5, CXCR6, CYBA, CYBB, CYLD, CYSLTR1, CYSLTR2, CYTH1, CYTH2, CYTH3, CYTH4, DAB2IP, DAG1, DAGLA, DAGLB, DBNL, DCHS1, DCSTAMP, DDR1, DDR2, DEF6, DENND4C, DGKH, DGKQ, DGKZ, DHH, DIAPH1, DIO3, DIRAS1, DIRAS2, DIRAS3, DLG1, DLG4, DLG5, DLGAP1, DLGAP2
- DLGAP3, DMD, DMTN, DNAJB4, DNAJC5, DNER, DOC2B, DOK3, DOK7, DPP4, DRD1, DRD2, DRD3, DRD4, DRD5, DSC1, DSC2, DSC3, DSCAM, DSCAML1, DSG1, DSG2, DSG3, DSG4, DST, DUSP15, DVL1, DVL2, DYNAP, DYNC2H1, DYSF, ECE1, ECSCR, EDA, EDNRA, EDNRB, EFNA1, EFNA2, EFNA3, EFNA4, EFNA5, EGFR, EHD1, EHD2, EHD3, ELMO1, EMCN, ENO1, ENOX1, ENOX2
- ENPP1, ENPP4, ENPP6, ENTPD8, EPB41L2, EPB41L3, EPB42, EPHA1, EPHA10, EPHA2, EPHA3, EPHA4, EPHA7, EPHB1, EPHB2, EPHB3, EPHB4, EPN1, EPOR, EPS15, EPS15L1, ERAS, ERBB2, ERBB3, ERBB4, EREG, ERMAP, ERRFI1, ESAM, ESR1, ESYT2, ESYT3, EVC, EVC2, EWSR1, EXOC7, F11R, F2R, F2RL1, F2RL2, F2RL3, FAIM2, FAM120A, FAM168B, FAP, FARP1, FAS, FASLG, FAT1, FAT2
- FCAMR, FCAR, FCER1A, FCER1G, FCER2, FCGR1A, FCGR1BP, FCGR2A, FCGR2B, FCGR2C, FCGR3A, FCGR3B, FCGRT, FCRL1, FCRL2, FCRL3, FCRL4, FCRL5, FER, FES, FFAR1, FFAR2, FFAR3, FFAR4, FGFBP1, FGFR1, FGFR2, FGFR3, FGFR4, FGR, FKRP, FLOT1, FLOT2, FLT1, FLT3LG, FLT4, FLVCR1, FLVCR2, FMN1, FMN2, FMNL1, FNBP1, FNBP1L, FNDC5, FOLH1, FOLR1, FOLR2, FPR1, FPR2, FPR3
- FRAS1, FREM2, FRMD6, FRMPD1, FSHR, FURIN, FYN, FZD1, FZD10, FZD2, FZD3, FZD4, FZD5, FZD6, FZD7, FZD8, FZD9, G3BP1, GAB2, GABBR1, GABBR2, GABRA1, GABRA2, GABRA3, GABRA4, GABRA5, GABRA6, GABRB1, GABRB2, GABRB3, GABRD, GABRE, GABRG1, GABRG2, GABRG3, GABRP, GABRQ, GABRR1, GABRR2, GABRR3, GALR1, GALR2, GALR3, GAP43, GAPT, GAS1, GCGR, GCSAM, GDPD2, GEM
- GFRA1, GFRA2, GFRA3, GFRA4, GHR, GHRHR, GHSR, GIPR, GJA1, GJA10, GJA3, GJA4, GJA5, GJA8, GJA9, GJB1, GJB2, GJB3, GJB4, GJB5, GJB6, GJB7, GJC1, GJC2, GJC3, GJD2, GJD3, GJD4, GLDN, GLP1R, GLP2R, GLRA1, GLRA2, GLRA3, GLRB, GML, GNA11, GNAI1, GNAI2, GNAI3, GNG10, GNG11, GNG12, GNG13, GNG2, GNG3, GNG4, GNG5, GNG7, GNG8
- GNGT1, GNGT2, GNRHR, GOT2, GP2, GP6, GPBAR1, GPC1, GPC2, GPC3, GPC4, GPC5, GPC6, GPER1, GPIHBP1, GPM6A, GPM6B, GPNMB, GPR101, GPR119, GPR12, GPR132, GPR135, GPR139, GPR141, GPR142, GPR146, GPR148, GPR149, GPR15, GPR150, GPR151, GPR152, GPR153, GPR156, GPR157, GPR158, GPR160, GPR161, GPR162, GPR17, GPR171, GPR173, GPR174, GPR176, GPR179, GPR18, GPR182, GPR183, GPR19
- GPR20, GPR21, GPR22, GPR25, GPR26, GPR27, GPR3, GPR31, GPR32, GPR33, GPR34, GPR35, GPR37, GPR37L1, GPR39, GPR4, GPR42, GPR45, GPR50, GPR52, GPR55, GPR6, GPR61, GPR62, GPR63, GPR65, GPR68, GPR75, GPR78, GPR82, GPR83, GPR84, GPR85, GPR87, GPR88, GPRC5A, GPRC5B, GPRC5C, GPRC5D, GPRC6A, GPRIN1, GPSM1, GRB7, GRIA1, GRIA2, GRIA3, GRIA4, GRID1, GRID2, GRIK1
- GRIK2, GRIK3, GRIK4, GRIK5, GRIN1, GRIN2A, GRIN2B, GRIN2C, GRIN2D, GRIN3A, GRIN3B, GRK5, GRM1, GRM2, GRM3, GRM4, GRM5, GRM6, GRM7, GRM8, GRPR, GSG1L, GSK3B, GUCA1B, GUCY2C, GYPA, GYPB, GYPC, HBEGF, HCAR1, HCAR2, HCAR3, HCK, HCRTR1, HCRTR2, HEG1, HHIP, HJV, HLA-DPA1, HLA-DPB1, HLA-DQA1, HLA-DQA2, HLA-DQB1, HLA-DQB2, HLA-DRA, HLA-DRB1, HLA-DRB5, HM13, HRAS, HRH1
- HRH2, HRH3, HRH4, HSD17B7, HTR1A, HTR1B, HTR1D, HTR1E, HTR1F, HTR2A, HTR2B, HTR2C, HTR3A, HTR3B, HTR3C, HTR3D, HTR3E, HTR4, HTR5A, HTR6, HTR7, HYAL2, ICAM4, ICOS, IDE, IFITM1, IFITM10, IFITM2, IFITM3, IFITM5, IGDCC4, IGFLR1, IGSF11, IGSF5, IGSF9, IGSF9B, IHH, IL17RB, IL17RC, IL17RD, IL17RE, IL1R1, IL1R2, IL1RAP, IL1RAPL1, IL1RL1, IL23R, IL31RA, IL4R, IL6ST
- IL7R, IL9R, ILDR1, ILK, INSR, IQGAP1, IRS4, ISLR2, ITCH, ITGA6, ITGB1, ITGB3, ITLN1, ITM2B, ITM2C, ITPRIP, IYD, IZUMO3, JAM2, JAM3, JAML, JPH1, JPH2, JPH3, JPH4, KARS1, KCND2, KCND3, KCNG3, KCNG4, KCNH1, KCNIP1, KCNIP2, KCNIP3, KCNIP4, KCNJ1, KCNJ12, KCNJ18, KCNJ4, KCNK18, KCNQ1, KCNS1, KCNS2, KCNS3, KCNT1, KCNT2, KCNU1, KCNV1, KCNV2, KCTD7
- KDR, KEL, KIAA0319, KIR2DL1, KIR2DL3, KIR2DL4, KIR2DS4, KIR3DL1, KIR3DL2, KIR3DL3, KIRREL1, KIRREL2, KIRREL3, KISS1R, KIT, KITLG, KL, KLB, KLRF2, KLRG1, KRAS, KRIT1, KRT1, L1CAM, LAIR1, LAMP1, LAMP2, LAMP5, LAMTOR1, LANCL2, LAT, LAT2, LAX1, LCK, LDLR, LDLRAD3, LDLRAD4, LEPR, LGR4, LGR5, LGR6, LHCGR, LHFPL5, LIFR, LILRB3, LILRB4, LIME1, LIMS1, LIMS2, LIN7A
- LIN7B, LIN7C, LINGO1, LIPE, LMBR1L, LNPEP, LPAR1, LPAR2, LPAR3, LPAR4, LPAR5, LPAR6, LPP, LPXN, LRBA, LRFN3, LRIG2, LRIG3, LRP1, LRP8, LRRC26, LRRC38, LRRC52, LRRC55, LRRTM1, LRRTM2, LRRTM3, LRRTM4, LSAMP, LSP1, LSR, LTB4R, LTB4R2, LY6D, LY6E, LY6G6C, LY6G6D, LY6G6F, LY6H, LY6K, LYN, LYNX1, LYPD1, LYPD2, LYPD3, LYPD4, LYPD5, LYPD6B, LYPD8, MACF1
- MAEA, MAGED1, MAGI1, MAGI2, MAGI3, MAGT1, MAL2, MAP3K7, MAPKAP1, MAPT, MARCHF1, MARK1, MARK2, MARK3, MARVELD1, MARVELD2, MAS1, MAS1L, MAST1, MAST2, MC1R, MC2R, MC3R, MC4R, MC5R, MCC, MCF2L, MCHR1, MCHR2, MCOLN1, MDGA1, MDGA2, MEGF10, MEGF11, MELK, MELTF, MEP1B, MFAP3, MFAP3L, MFSD2A, MGRN1, MICA, MICB, MIEN1, MILR1, MIP, MLC1, MLNR, MME, MMP16
- MMP17, MMP24, MMP25, MOG, MPDZ, MPIG6B, MPZ, MR1, MRAP, MRAS, MRC1, MRGPRD, MRGPRE, MRGPRF, MRGPRG, MRGPRX1, MRGPRX2, MRGPRX3, MRGPRX4, MS4A1, MSLN, MSN, MTM1, MTMR1, MTNR1A, MTNR1B, MUC1, MUC13, MUC15, MUC16, MUC17, MUC21, MUC4, MYLIP, MYO1G, MYOF, MYOT, MYZAP, NAE1, NCAM1, NCAM2, NCKAP1, NCKAP1L, NCMAP, NCR1, NCR2, NCR3, NCR3LG1, NCS1, NDRG1
- NECTIN1, NECTIN2, NECTIN3, NECTIN4, NEDD4, NEGR1, NEO1, NETO1, NEU1, NEURL1, NFAM1, NFASC, NHERF4, NIPA1, NIPA2, NISCH, NKAIN1, NKAIN2, NKAIN3, NKAIN4, NKD2, NKG7, NLGN1, NLGN2, NLGN3, NLGN4X, NLGN4Y, NLRP10, NMBR, NMUR1, NMUR2, NOD1, NOS1, NOS3, NOSTRIN, NOTCH1, NOTCH2, NOTCH3, NOTCH4, NOX4, NOXA1, NOXO1, NPBWR1, NPBWR2, NPC1L1, NPFFR1, NPFFR2, NPHS1, NPHS2, NPSR1
- NPTN, NPY1R, NPY2R, NPY4R, NPY5R, NRAC, NRAS, NRCAM, NRG1, NRG2, NRG3, NRG4, NRN1, NRN1L, NRP1, NRXN1, NSMF, NT5E, NTM, NTNG1, NTNG2, NTRK1, NTRK2, NTSR1, NTSR2, OGT, OLR1, OMG, OPALIN, OPCML, OPN4, OPRD1, OPRK1, OPRL1, OPRM1, OR10A2, OR10A3, OR10A4, OR10A5, OR10A6, OR10A7, OR10AD1, OR10AG1, OR10C1, OR10G2, OR10G3, OR10G4, OR10G7, OR10G8, OR10G9
- OR10H1, OR10H2, OR10H3, OR10H4, OR10H5, OR10J1, OR10J3, OR10J4, OR10J5, OR10K1, OR10K2, OR10P1, OR10Q1, OR10R2, OR10S1, OR10T2, OR10V1, OR10W1, OR10X1, OR10Z1, OR11A1, OR11G2, OR11H1, OR11H12, OR11H2, OR11H4, OR11H6, OR11H7, OR11L1, OR12D2, OR12D3, OR13A1, OR13C2, OR13C3, OR13C4, OR13C5, OR13C8, OR13C9, OR13D1, OR13F1, OR13G1, OR13H1, OR13J1, OR14A16, OR14C36, OR14I1, OR14J1, OR14K1, OR1A1, OR1A2
- OR1B1, OR1C1, OR1D2, OR1D4, OR1D5, OR1E1, OR1E2, OR1E3, OR1F1, OR1F12P, OR1G1, OR1I1, OR1J1, OR1J2, OR1J4, OR1K1, OR1L1, OR1L3, OR1L4, OR1L6, OR1L8, OR1M1, OR1N1, OR1N2, OR1P1, OR1Q1, OR1S1, OR1S2, OR2A1, OR2A12, OR2A14, OR2A2, OR2A25, OR2A4, OR2A5, OR2A7, OR2AE1, OR2AG1, OR2AG2, OR2AK2, OR2AP1, OR2AT4, OR2B11, OR2B2, OR2B3, OR2B6, OR2C1, OR2C3, OR2D2, OR2D3
- OR2F1, OR2F2, OR2G2, OR2G3, OR2G6, OR2H1, OR2H2, OR2J1, OR2J2, OR2J3, OR2K2, OR2L13, OR2L2, OR2L3, OR2L5, OR2L8, OR2M2, OR2M3, OR2M4, OR2M5, OR2M7, OR2S2, OR2T1, OR2T10, OR2T11, OR2T12, OR2T2, OR2T27, OR2T29, OR2T3, OR2T33, OR2T34, OR2T35, OR2T4, OR2T5, OR2T6, OR2T7, OR2T8, OR2V1, OR2V2, OR2W1, OR2W3, OR2Y1, OR2Z1, OR3A1, OR3A2, OR3A3, OR4A15, OR4A16, OR4A47
- OR4A5, OR4B1, OR4C11, OR4C12, OR4C13, OR4C15, OR4C16, OR4C3, OR4C45, OR4C46, OR4C5, OR4C6, OR4D1, OR4D10, OR4D11, OR4D2, OR4D5, OR4D6, OR4D9, OR4E1, OR4E2, OR4F15, OR4F17, OR4F21, OR4F3, OR4F4, OR4F5, OR4F6, OR4K1, OR4K13, OR4K14, OR4K15, OR4K17, OR4K2, OR4K3, OR4K5, OR4L1, OR4M1, OR4M2, OR4N2, OR4N4, OR4N5, OR4P4, OR4Q2, OR4Q3, OR4S1, OR4S2, OR4X1, OR4X2, OR51A2
- OR51A4, OR51A7, OR51B2, OR51B4, OR51B5, OR51B6, OR51D1, OR51E1, OR51E2, OR51F1, OR51F2, OR51G1, OR51G2, OR51I1, OR51I2, OR51J1, OR51L1, OR51M1, OR51Q1, OR51S1, OR51T1, OR51V1, OR52A1, OR52A5, OR52B2, OR52B4, OR52B6, OR52D1, OR52E1, OR52E2, OR52E4, OR52E5, OR52E6, OR52E8, OR52H1, OR52I1, OR52I2, OR52J3, OR52K1, OR52K2, OR52L1, OR52M1, OR52N1, OR52N2, OR52N4, OR52N5, OR52R1, OR52W1, OR52Z1P, OR56A1
- OR56A3, OR56A4, OR56A5, OR56B1, OR56B4, OR5A1, OR5A2, OR5AC1, OR5AC2, OR5AK2, OR5AL1, OR5AN1, OR5AP2, OR5AR1, OR5AS1, OR5AU1, OR5B12, OR5B17, OR5B2, OR5B21, OR5B3, OR5C1, OR5D13, OR5D14, OR5D16, OR5D18, OR5F1, OR5G3, OR5H1, OR5H14, OR5H15, OR5H2, OR5H6, OR5I1, OR5J2, OR5K1, OR5K2, OR5K3, OR5K4, OR5L1, OR5L2, OR5M1, OR5M10, OR5M11, OR5M3, OR5M8, OR5M9, OR5P2, OR5P3, OR5T1
- OR5T2, OR5T3, OR5V1, OR5W2, OR6A2, OR6B1, OR6B2, OR6B3, OR6C1, OR6C2, OR6C3, OR6C4, OR6C6, OR6C65, OR6C68, OR6C70, OR6C74, OR6C75, OR6C76, OR6F1, OR6J1, OR6K2, OR6K3, OR6K6, OR6M1, OR6N1, OR6N2, OR6P1, OR6Q1, OR6S1, OR6T1, OR6V1, OR6X1, OR6Y1, OR7A10, OR7A17, OR7A5, OR7C1, OR7C2, OR7D2, OR7D4, OR7E24, OR7G1, OR7G2, OR7G3, OR8A1, OR8B12, OR8B2, OR8B3, OR8B4
- OR8B8, OR8D1, OR8D2, OR8D4, OR8G1, OR8G2P, OR8G3, OR8G5, OR8H1, OR8H2, OR8H3, OR8I2, OR8J1, OR8J3, OR8K1, OR8K3, OR8K5, OR8S1, OR8U1, OR8U3, OR8U8, OR8U9, OR9A2, OR9A4, OR9G1, OR9G4, OR9G9, OR9I1, OR9K2, OR9Q1, OR9Q2, ORAI1, OSCAR, OTOF, OXER1, OXGR1, OXTR, P2RX7, P2RY1, P2RY10, P2RY11, P2RY12, P2RY13, P2RY14, P2RY2, P2RY4, P2RY6, P2RY8, P4HB, PACSIN1
- PACSIN2, PACSIN3, PAG1, PAK1, PALM, PALM2AKAP2, PALM3, PALS1, PANX1, PANX2, PANX3, PAQR7, PAQR8, PARD3, PARD6A, PARM1, PARVA, PARVB, PARVG, PCDH1, PCDH10, PCDH11X, PCDH11Y, PCDH12, PCDH15, PCDH17, PCDH18, PCDH19, PCDH20, PCDH7, PCDH8, PCDH9, PDCD10, PDCD1LG2, PDE2A, PDE6A, PDE6C, PDGFRA, PDGFRB, PDIA6, PDPK1, PDXP, PEAR1, PECAM1, PERP, PHKA1, PHKA2, PHKB, PIEZO1, PIGR
- PIK3C2A, PIK3C2B, PIK3CG, PILRA, PIM1, PIP4K2B, PIP5K1A, PIP5K1C, PJA2, PKN1, PKP4, PLA2G3, PLA2R1, PLAUR, PLCE1, PLCH2, PLEKHA1, PLEKHA2, PLEKHH2, PLEKHO1, PLGRKT, PLPP1, PLPP3, PLVAP, PLXDC1, PLXNA1, PLXNA2, PLXNA3, PLXNA4, PLXNB1, PLXNB2, PLXNB3, PLXND1, PMEPA1, PMP22, PNPLA2, POTED, PPIP5K1, PPP1R16A, PPP1R16B, PPP1R9B, PRAME, PREX1, PRF1, PRIMA1, PRKACA, PRKACB, PRKAR1A, PRKAR1B, PRKAR2A
- PRKAR2B, PRKCA, PRKCD, PRKCE, PRKCG, PRKCQ, PRKD1, PRLHR, PRMT8, PRND, PRNP, PROKR1, PROKR2, PRRT1, PRRT2, PRSS21, PRSS8, PSCA, PSD4, PSKH1, PTAFR, PTCHD1, PTGDR, PTGDR2, PTGER1, PTGER2, PTGER3, PTGER4, PTGFR, PTGIR, PTH1R, PTH2R, PTK2, PTK2B, PTOV1, PTP4A1, PTP4A2, PTP4A3, PTPN3, PTPN4, PTPRE, PTPRJ, PTPRK, PTPRR, PTPRU, PVR, PXK, QRFPR, QSOX2, RAB11A
- RAB11B, RAB11FIP2, RAB13, RAB15, RAB18, RAB19, RAB22A, RAB23, RAB25, RAB28, RAB29, RAB2B, RAB33A, RAB35, RAB38, RAB39A, RAB39B, RAB3A, RAB3B, RAB3C, RAB3D, RAB40A, RAB40AL, RAB40B, RAB40C, RAB44, RAB4B, RAB5A, RAB5B, RAB5C, RAB8A, RAB8B, RAB9A, RAB9B, RABAC1, RAC1, RACK1, RAET1G, RAET1L, RAF1, RALA, RALB, RALGPS1, RAP1A, RAP1B, RAPGEF6, RAPH1, RAPSN, RASA3, RASA4
- RASA4B, RASD1, RASD2, RASGRF2, RASGRP1, RASGRP2, RASGRP4, RASL10A, RASL10B, RBSN, RDX, RECK, RELL1, RELL2, RELT, RET, RFTN1, RFTN2, RGMA, RGMB, RGS2, RGS3, RGS7BP, RHBDF2, RHBDL2, RHEB, RHEBL1, RHOA, RHOB, RHOC, RHOD, RHOF, RHOG, RHOH, RHOJ, RHOQ, RHOU, RHOV, RIMS1, RIMS2, RIT1, RIT2, RND1, RNF43, ROCK2, ROR2, ROS1, RP2, RPE65, RPSA
- RRAS, RRAS2, RSC1A1, RTN4R, RTN4RL1, RTN4RL2, RTP1, RTP2, RXFP1, RXFP2, RXFP3, RXFP4, S100A12, S100A6, S100A8, S100A9, S1PR1, S1PR2, S1PR3, S1PR4, S1PR5, SCAMP5, SCARA5, SCARB1, SCNN1D, SCRIB, SCTR, SCUBE1, SDCBP, SECTM1, SEMA4A, SEMA4D, SEMA4G, SEMA6A, SEMA6B, SEMA6C, SEMA6D, SEMA7A, SEPHS1, SERINC3, SEZ6, SEZ6L2, SGCA, SGCB, SGCD, SGCE, SGCG, SGCZ, SGK1, SGMS2
- SH2B2, SHB, SHH, SIGLEC1, SIGLEC10, SIGLEC14, SIGLEC6, SIGMAR1, SIT1, SKAP1, SLA2, SLAMF1, SLAMF6, SLC12A3, SLC12A7, SLC12A9, SLC13A3, SLC14A1, SLC16A1, SLC16A10, SLC16A11, SLC16A12, SLC16A13, SLC16A14, SLC16A2, SLC16A3, SLC16A4, SLC16A5, SLC16A6, SLC16A7, SLC16A8, SLC16A9, SLC17A3, SLC17A5, SLC20A2, SLC22A11, SLC22A12, SLC22A16, SLC22A17, SLC22A6, SLC23A1, SLC23A2, SLC26A11, SLC26A5, SLC27A1, SLC27A6, SLC28A1, SLC29A4, SLC2A1, SLC2A11
- SLC2A4, SLC2A6, SLC2A8, SLC30A1, SLC30A10, SLC30A8, SLC31A1, SLC36A1, SLC36A2, SLC38A1, SLC38A2, SLC38A3, SLC38A4, SLC38A5, SLC39A1, SLC39A14, SLC39A2, SLC39A4, SLC39A6, SLC40A1, SLC41A1, SLC41A2, SLC41A3, SLC44A1, SLC46A2, SLC47A1, SLC47A2, SLC4A10, SLC4A11, SLC50A1, SLC51A, SLC51B, SLC52A1, SLC52A2, SLC52A3, SLC5A10, SLC6A1, SLC6A13, SLC6A4, SLC6A6, SLC7A3, SLC8A1, SLC8B1, SLC9A1, SLC9A3, SLCO1A2, SLCO1B7, SLCO1C1, SLCO2A1, SLCO2B1
- SLCO3A1, SLCO4A1, SLCO5A1, SLCO6A1, SLMAP, SLURP2, SMAGP, SMAP1, SMIM10, SMIM23, SMIM9, SMPD3, SMURF1, SMURF2, SNAP23, SNAP25, SNTA1, SNTB1, SNTG2, SNX18, SNX20, SNX5, SNX9, SOCS7, SORBS1, SORT1, SPACA4, SPAM1, SPIRE1, SPIRE2, SPPL2A, SPRED1, SPRN, SPTBN1, SRC, SRGAP2, SSPN, SSTR1, SSTR2, SSTR3, SSTR4, SSTR5, STAB2, STEAP2, STEAP4, STIM1, STING1, STK10, STOM, STOML2
- STOML3, STRA6, STX4, STXBP3, STXBP5, STXBP5L, SUCNR1, SVIL, SVIP, SWAP70, SYK, SYMPK, SYNDIG1, SYNE2, SYT15, SYT6, SYT8, SYTL1, SYTL2, SYTL4, TAAR1, TAAR2, TAAR3P, TAAR5, TAAR6, TAAR8, TAAR9, TACR1, TACR2, TACR3, TAMALIN, TAOK3, TAPBPL, TAS1R1, TAS1R2, TAS1R3, TAX1BP3, TBC1D30, TBXA2R, TCHP, TEC, TECTA, TECTB, TEK, TENM1, TENM2, TESC, TEX101, TFR2, TFRC
- TGFA, TGFBR1, TGFBR2, TGFBR3, TGOLN2, THEM4, THSD7A, THY1, TICAM2, TIE1, TIGIT, TIRAP, TJP1, TJP2, TJP3, TLCD3A, TLN2, TLR1, TLR6, TM4SF20, TM7SF3, TMED1, TMEFF1, TMEM102, TMEM127, TMEM150A, TMEM204, TMEM219, TMEM25, TMEM59, TMEM67, TMEM8B, TMEM97, TMIGD2, TMIGD3, TMPRSS11D, TMPRSS11E, TMPRSS2, TMPRSS5, TMPRSS6, TMPRSS7, TMPRSS9, TNF, TNFRSF10C, TNFRSF17, TNFRSF18, TNFRSF1A, TNFRSF1B, TNFRSF25, TNFRSF8
- TNFSF11, TNFSF12, TNFSF13B, TNFSF14, TNFSF18, TNK2, TNS2, TP53I13, TRABD2A, TRABD2B, TRAF4, TRAT1, TRDN, TREH, TREM1, TREM2, TREML1, TREML2, TRHR, TRIM72, TRIP10, TRPC4, TRPC5, TRPC7, TRPM1, TRPM4, TRPM5, TRPM8, TRPV2, TRPV4, TRPV6, TSHR, TSPAN12, TTYH1, TTYH2, TTYH3, TUB, TULP1, TULP3, TXK, TYRO3, UBE2D3, UBL3, ULBP1, ULBP2, ULBP3, UMODL1, UNC13A, UNC5A, UNC93A
- UPK2, UPK3B, USH1G, USP14, USP6, USP8, UTS2R, VAMP5, VCL, VDAC1, VEPH1, VEZT, VIPR1, VIPR2, VMP1, VN1R1, VN1R2, VN1R3, VN1R4, VN1R5, VNN1, VNN2, VPS28, VSTM4, VTCN1, WASHC2C, WNK2, WWP1, XCR1, XG, XKR3, XKRX, XPNPEP2, XPR1, YES1, YIPF3, ZACN, ZAN, ZAP70, ZDHHC5, ZFYVE27, ZMYND19, ZNRF3, ZP1, ZP2, ZP3, ZP4